Organism: Bacillus thuringiensis (strain Al Hakam)

Sub-pathway: CTP from UDP
Step 2 of 2: CTP synthase, gene pyrG (BALH_4836), UniProt A0RLC3, EC 6.3.4.2
  UTP + L-glutamine + ATP + H2O = CTP + L-glutamate + ADP + phosphate + 2 H(+) [RHEA:26426]
  L-glutamine + H2O = L-glutamate + NH4(+) [RHEA:15889]
  UTP + NH4(+) + ATP = CTP + ADP + phosphate + 2 H(+) [RHEA:16597]
  Regulation: Allosterically activated by GTP, when glutamine is the substrate; GTP has no effect on the reaction when ammonia is the substrate. The allosteric effector GTP functions by stabilizing the protein conformation that binds the tetrahedral intermediate(s) formed during glutamine hydrolysis. Inhibited by the product CTP, via allosteric rather than competitive inhibition.
  Evidence for the pathway: by sequence model

Pathway: CTP biosynthesis via de novo pathway (pyrimidine metabolism) in Bacillus thuringiensis (strain Al Hakam).
